Caption: Autocrine ATP signaling pathway controls astrocyte glutamate release and neuronal activity. Schematic drawing summarizing the presented data: (1) photoactivation induces release of ATP from astrocytes; (2) released ATP activates P2Y1R via autocrine mechanism; (3) P2Y1R signaling pathway amplifies Ca2+ release from Ca2+ store; (4) increase in Ca2+ triggers release of glutamate (Glu) from astrocytes probably through bestrophin-1 channels (Best1); (5) Glu activates presynaptic mGluR and postsynaptic NMDAR, the latter being responsible for the increase in action potential firing of CA1 pyramidal neurons. (1′) ChR2 activation may directly mobilize Ca2+ stores and cause glutamate release; (2′) released ATP is also hydrolyzed in adenosine (Ado) that activates A1 receptors and induces inhibition of CA1 firing.
Paper: An autocrine purinergic signaling controls astrocyte-induced neuronal excitation. Weida Shen, et al. Sci Rep. 2017;7:11280. PMC5595839, F5
Pathway figure: Autocrine ATP signaling pathway controls astrocyte glutamate release and neuronal activity
